MNXR160821: Phosphatidylinositol specific phospholipase C (16:1(9Z)/20:5(5Z,8Z,11Z,14Z,17Z))

Reaction: 1,2-Diacyl-sn-glycerol(16:1(9Z)/20:5(5Z,8Z,11Z,14Z,17Z)) + 1D-myo-inositol 1,4,5-trisphosphate = 1-Phosphatidyl-1D-myo-inositol 4,5-bisphosphate(16:1(9Z)/20:5(5Z,8Z,11Z,14Z,17Z)) + H2O
Not balanced or not checked.
Compounds:
- 1,2-Diacyl-sn-glycerol(16:1(9Z)/20:5(5Z,8Z,11Z,14Z,17Z)) (MNXM1091529; biggM:12dgr1619Z205n3)
- 1D-myo-inositol 1,4,5-trisphosphate (MNXM1103971; chebi:203600), C6H9O15P3, charge -6, SMILES O=P([O-])([O-])O[C@@H]1[C@H](O)[C@H](O)[C@@H](OP(=O)([O-])[O-])[C@H](OP(=O)([O-])[O-])[C@H]1O
- 1-Phosphatidyl-1D-myo-inositol 4,5-bisphosphate(16:1(9Z)/20:5(5Z,8Z,11Z,14Z,17Z)) (MNXM1093653; biggM:pail45p1619Z205n3)
- H2O (WATER; mnx:WATER), H2O, charge 0, SMILES [H]O[H]

The same reaction in each source database:
- BiGG PIPLC_HDE_EPA_c (Phosphatidylinositol specific phospholipase C (16:1(9Z)/20:5(5Z,8Z,11Z,14Z,17Z))): H+ + 1D myo Inositol 1 4 5 trisphosphate C6H9O15P3 + 1,2-Diacyl-sn-glycerol(16:1(9Z)/20:5(5Z,8Z,11Z,14Z,17Z)) = H2O H2O + 1-Phosphatidyl-1D-myo-inositol 4,5-bisphosphate(16:1(9Z)/20:5(5Z,8Z,11Z,14Z,17Z))
